Pathway: CMP-3-deoxy-D-manno-octulosonate biosynthesis
Organism: Rickettsia canadensis (strain McKiel)

Class: Nucleotide-sugar biosynthesis

Sub-pathway: CMP-3-deoxy-D-manno-octulosonate from 3-deoxy-D-manno-octulosonate and CTP
Step 1 of 1: 3-deoxy-manno-octulosonate cytidylyltransferase, gene kdsB (A1E_03515), UniProt A8EZ55, EC 2.7.7.38
  3-deoxy-alpha-D-manno-oct-2-ulosonate + CTP = CMP-3-deoxy-beta-D-manno-octulosonate + diphosphate [RHEA:23448]
  Location: Cytoplasm
  Evidence for the pathway: by sequence model
